SynGO synapse annotation of Myo5b
Organism: Rattus norvegicus
Type: Gene Ontology causal activity model
Rationale: Fig.2: Activation of Synaptic NMDA Receptors Recruits MyoVb to REs (recycling endosomes) Fig.3: Ca2+-Dependent Unfolding and Binding of MyoVb to the RE Adaptor Rab11-FIP2. Experimental description: M&M: Hippocampal neuron cultures were prepared from E18 rat embryos co-IPs of endogenous proteins were done from whole rat brains Electrophysiology was done in brain slices from MyoVb Y119G transgenic mice or wild type FVB mice (Charles River) 3/11/2017 Pim - Overexpressed Myo5b is of rat species: "Rat MyoVb full-length cDNA (brain isoform) was amplified by PCR from pcDNA3.1EMyoVb (Provance et al., 2004) "

Annotated activities:
1. activity of Myo5b [PMID 18984164]
   occurs in: postsynaptic recycling endosome membrane (part of glutamatergic synapse (part of hippocampal formation)) [PMID 18984164]

2. activity of Myo5b [PMID 18984164]
   occurs in: postsynaptic recycling endosome membrane (part of Schaffer collateral - CA1 synapse) [PMID 18984164]

Gene products: Myo5b